Dehydrogenase/reductase SDR family member 2 (gene DHRS2, UniProt Q13268, HMDBP01825, locus 14q11.2); also called Dicarbonyl reductase HEP27, Protein D

Organism: Homo sapiens
Type: enzyme
EC: 1.1.1.-
Location: Nucleus
General function: Involved in oxidoreductase activity
Specific function: Displays NADPH-dependent dicarbonyl reductase activity in vitro with 3,4-Hexanedione, 2,3-Heptanedione and 1-Phenyl-1,2- propanedione as substrates. No reductase activity is displayed in vitro with steroids, retinoids and sugars as substrates. May inhibit cell replication
Domains: adh_short (PF00106)

Associated metabolites
Cortisone

Gene Ontology
Function: binding; oxidoreductase activity; catalytic activity
Process: oxidation reduction; metabolic process

References
PMID 15489334, PMID 16959974, PMID 12508121, PMID 7556196, PMID 11997086, PMID 1847869, PMID 16685466